rcsDB
Escherichia coli K-12 MG1655, RegulonDB 14.5

Location: 2313488-2316827, forward strand
Promoter sequences: the transcription start is the capital letter

Genes in order:
1. rcsD (b2216): RcsD phosphotransferase
2. rcsB (b2217): DNA-binding transcriptional activator RcsB

Transcription units:
- rcsD, rcsB, from promoter rcsDp (sigma70), start -36 from rcsD, sequence tagagaatcatcaatcaggtaagagtctggaatttcacactgtaccctttatactgccctAtcacttcgcgaagttttaac; repressed by H-NS. Strong evidence, PMID 20435136.
- rcsB, from promoter rcsBp2 (sigma70), start -202 from rcsB, sequence tattatgcgctctttgtagacacagtaccggatgatgttaagaggctgtatactgaagcaGcaaccagtgactttgctgcg. Strong evidence, PMID 20435136.
- rcsB, from promoter rcsBp1 (sigma70), start -482 from rcsB, sequence gggtgcaacctgtatcacacccgatgaaagattaattagtcaagattatgatatctttttAacggataatccgtctaatct. Strong evidence, PMID 20435136, 8366025, 19763168.
